Pyruvic acid + Enzyme N6-(lipoyl)lysine = [dihydrolipoyllysine-residue acetyltransferase] S-acetyldihydrolipoyllysine + CO2 ( Pyruvate metabolism )
Source: INOH, through Pathway Commons. Organism: Homo sapiens.
Genes (3): PDHA1, PDHA2, PDHB
Small molecules (5): 2-(1-hydroxyethyl)thiamine diphosphate; Pyruvic acid; S(6)-acetyldihydrolipoamide; lipoamide; thiamine(1+) diphosphate
These relations were computed from reaction records, so a cited paper may support only one of the underlying steps. Where INOH names a whole class, such as kinases, every member is listed, tested or not.

Network:
- Each of Pyruvic acid, lipoamide, thiamine(1+) diphosphate, 2-(1-hydroxyethyl)thiamine diphosphate is consumed under control of PDHA1, PDHA2, PDHB.
- Each of Pyruvic acid, thiamine(1+) diphosphate is used to produce 2-(1-hydroxyethyl)thiamine diphosphate.
- lipoamide is used to produce S(6)-acetyldihydrolipoamide [PMID 2323578, 2748588, 18032470]; thiamine(1+) diphosphate.
- 2-(1-hydroxyethyl)thiamine diphosphate is used to produce S(6)-acetyldihydrolipoamide, thiamine(1+) diphosphate.
- Each of PDHA1, PDHA2, PDHB controls production of 2-(1-hydroxyethyl)thiamine diphosphate, S(6)-acetyldihydrolipoamide, thiamine(1+) diphosphate.
- Pyruvic acid reacts with thiamine(1+) diphosphate.
- lipoamide reacts with 2-(1-hydroxyethyl)thiamine diphosphate.